ethylphenidate
Homo sapiens, Comparative Toxicogenomics Database, MeSH C042400

Interactions in context:
- CES1 protein results in increased hydrolysis of ethylphenidate (PMID 25445008)
